Classification and biogenesis of extracellular vesicles (EVs)
Adipose-derived stem cell exosomes: multifaceted therapeutic applications in regenerative medicine. Cheng-Shyuan Rau, et al. Int J Surg. 2025 Oct;111(10). PMC12527763, F1

Classification and biogenesis of extracellular vesicles (EVs). This comprehensive diagram illustrates the heterogeneous family of membrane-bound vesicles secreted by cells, depicting their diverse biogenesis pathways and structural characteristics. The central cell shows the formation of exosomes (50–150 nm) through the endocytic pathway, where endocytosed material forms early endosomes that mature into multivesicular bodies (MVBs) containing intraluminal vesicles; these MVBs subsequently fuse with the plasma membrane during exocytosis, releasing exosomes into the extracellular environment. In contrast, microvesicles (50–1000 nm) are shown budding directly from the plasma membrane, while apoptotic bodies (>1000 nm) appear as larger vesicles formed during cell death. The diagram highlights these three main EV classes with distinct origins: exosomes from endosomal compartments, microvesicles from direct membrane budding, and apoptotic bodies from dying cells. A rectangular box emphasizes the “small EVs (sEVs)” category that encompasses vesicles of approximately 50–200 nm in diameter, noting that while exosomes are generally smaller than microvesicles, their size ranges overlap, making size alone insufficient for differentiating between these EV types. Each vesicle type contains cargo molecules such as proteins, peptides, RNA species (including microRNAs, mRNAs, and long noncoding RNAs), lipids, and DNA fragments, demonstrating how EVs carry bioactive chemicals based on their biological origin. The figure also indicates two newly acknowledged EV subtypes, supermeres and exomeres, marked with question marks to suggest their biogenesis pathways remain under investigation. All cell types continuously secrete these diverse EVs, which function as intercellular messengers carrying selected biomolecules that act locally or travel through circulation to modulate cellular responses at distant sites through paracrine signaling mechanisms, enabling complex cell-to-cell communication throughout the body. A human silhouette with various target organs and tissues arranged vertically alongside, including (from top to bottom): brain (neurological applications), heart (cardiovascular repair), lungs (respiratory conditions), liver (hepatic regeneration), kidneys (renal protection), knee joint (osteoarthritis and cartilage repair), skin (wound healing and dermatological conditions), and foot (diabetic ulcers). The comprehensive anatomical display effectively summarizes the multifaceted clinical utility of ADSC-Exos across different organ systems throughout the body

Possible Homo sapiens genes, matched automatically to the figure's text: CD9, CD63, CD82, CD81, EPCAM, IGF1, BDNF, HGF, FGF2, DLEU2, SNHG11
